Loss of JNK-Associated Leucine Zipper Protein Promotes Peritoneal Dialysis-Related Peritoneal Fibrosis
Loss of JNK-Associated Leucine Zipper Protein Promotes Peritoneal Dialysis-Related Peritoneal Fibrosis. Maoqing Tian, et al. Kidney Dis (Basel). 2022 Mar;8(2):168-179. PMC9021628, F6

Schematic illustration of the role of JLP in peritoneal fibrosis. PD treatment results in the release of large amounts of TGF-β from peritoneal mesothelial cells. Smad2 and Smad3 are activated by phosphorylation and form complexes in response to TGF-β stimulation and translocate into the nucleus to regulate the transcription of target genes in collaboration with various co-activators and co-repressors. The TGF-β/Smad signaling pathway plays a critical role in peritoneal fibrosis and promotes the deposition of ECM, EMT, autophagy, and apoptosis which involves the regulation of peritoneal fibrosis. JLP deficiency aggravates peritoneal fibrosis induced by HGPDS. JLP plays a protective role in peritoneal fibrosis by negatively regulating the TGF-β/Smad signaling pathway, EMT, autophagy, and apoptosis.

Automatic matches of the figure's words to Homo sapiens gene names (unchecked): SPAG9, MAPK8, MAPK9, MAPK10, CRK, MAPK14, MAPK1, AIMP2, GRAP2, AHSA1, POLDIP2, MAPK11, MAPK12, MAPK13, SMAD2, SMAD3, TGFB1, TGFB2, TGFB3, ITK, SLC22A3
